phenanthrene
Oncorhynchus mykiss, Comparative Toxicogenomics Database, MeSH C031181

Interactions in context:
- phenanthrene inhibits the reaction [Tetrachlorodibenzodioxin binds to AHR2A protein] (PMID 12223220)
- phenanthrene inhibits the reaction [Tetrachlorodibenzodioxin binds to AHR2B protein] (PMID 12223220)
